Glycan: (Gal)1 (Glc1N2NAc)1
KEGG glycan G09540

Properties:
* Mass: 382.4
* Composition: (Gal)1 (Glc1N2NAc)1

Cross-references:
* CCSD
* :
* 39542
